MNXR146186: Purine nucleoside phosphorylase nebularine

Reaction: Purine + alpha-D-ribose 1-phosphate = Nebularine + phosphate
Not balanced or not checked.
EC numbers: 2.4.2.1 (purine-nucleoside phosphorylase)

The same reaction in each source database:
- BiGG PUNP8 (Purine nucleoside phosphorylase nebularine): Alpha-D-Ribose 1-phosphate + Purine C5H5N4 = H+ + Phosphate + Nebularine C10H12N4O4
